Data on one enzyme class from the literature (BRENDA) (part 8 of 8)
Natural substrates and products in Arabidopsis thaliana: myristoyl-CoA + glycylpeptide -> N-myristoylglycylpeptide + CoA (essential for growth) [Qi 2000]; myristoyl-CoA + protein -> ? [Qi 2000]; myristoyl-CoA + glycylpeptide -> N-myristoylglycylpeptide + CoA [Boisson 2003]
Substrates and products in Arabidopsis thaliana: lauroyl-CoA + glycylpeptide -> N-lauroylglycylpeptide + CoA (low activity) [Qi 2000]; myristoyl-CoA + Arabidopsis thaliana protein CDPK6-derived peptide -> N-myristoylated Arabidopsis thaliana protein CDPK6-derived peptide + CoA [Qi 2000]; myristoyl-CoA + Fen kinase-derived peptide -> N-myristoylated Fen kinase-derived peptide + CoA (plant protein peptide) [Qi 2000]; myristoyl-CoA + glycylpeptide -> N-myristoylglycylpeptide + CoA (substrate specificity) [Qi 2000]; myristoyl-CoA + glycylpeptide -> N-myristoylglycylpeptide + CoA (altered fatty acid chain length) [Qi 2000]; myristoyl-CoA + glycylpeptide -> N-myristoylglycylpeptide + CoA (specific for myristoyl-CoA) [Qi 2000]; myristoyl-CoA + p60src-derived peptide -> N-myristoylated p60src-derived peptide + CoA [Qi 2000]; n-decanoyl-CoA + glycylpeptide -> N-decanoylglycylpeptide + CoA (low activity) [Qi 2000]; palmitoyl-CoA + glycylpeptide -> N-palmitoylglycylpeptide + CoA (poor substrate) [Qi 2000]; stearoyl-CoA + glycylpeptide -> N-stearoylglycylpeptide + CoA (poor substrate) [Qi 2000]
Activators (+) in Arabidopsis thaliana: EDTA (18% activation at 1 mM) [Qi 2000]; Triton X-100 (25% activation at 0.1%) [Qi 2000]
Inhibitors (-) in Arabidopsis thaliana: factor NIP71 (bovine brain inhibitor protein) [Qi 2000]; palmitoyl-CoA [Boisson 2003]
Ki in Arabidopsis thaliana: 0.0007 mM for palmitoyl-CoA (substrate AtSOS3 + myristoyl-CoA) [Boisson 2003]
KM in Arabidopsis thaliana: Km for several protein-derived peptides [Qi 2000]; 0.0205 mM for Arabidopsis thaliana protein CDPK6-derived peptide (recombinant enzyme) [Qi 2000]; 0.0015 mM for myristoyl-CoA (pH 8.0, 30°C, continuous assay) [Boisson 2003]
kcat in Arabidopsis thaliana: 0.234 s-1 for myristoyl-CoA (pH 8.0, 30°C, continuous assay) [Boisson 2003]
Specific activity in Arabidopsis thaliana: 0.00115 µmol/min/mg (purified recombinant enzyme) [Qi 2000]; continuous assay for proteomic analysis [Boisson 2003]
Localisation in Arabidopsis thaliana: cytosol [Qi 2000]; mitochondrion [Qi 2000]; ribosome (major part) [Qi 2000]
Source tissue in Arabidopsis thaliana: flower [Qi 2000]; leaf [Qi 2000]; root [Qi 2000]; silique [Qi 2000]; stem [Qi 2000]
Variants in Arabidopsis thaliana: transgenic plants expressing the enzyme under control of the cauliflower mosaic virus 35S promotor, down-regulation by anti-sense expression leads to a growth reduced or lethal phenotype [Qi 2000]
Subunits in Arabidopsis thaliana: monomer (1 * 50000, recombinant enzyme) [Qi 2000]
Molecular weight in Arabidopsis thaliana: amino acid sequence, alignment [Qi 2000]; 50000 Da (1 * 50000, recombinant enzyme) [Qi 2000]
pH optimum in Arabidopsis thaliana: 7.8 [Qi 2000]
pH range in Arabidopsis thaliana: 5.5-8.5 [Qi 2000]
Cloning in Arabidopsis thaliana: functional expression in Escherichia coli as His-tagged protein, DNA sequence analysis [Qi 2000]
Purification in Arabidopsis thaliana: recombinant His-tagged enzyme from Escherichia coli [Qi 2000]
Application in Arabidopsis thaliana: analysis (the automated assay can be used for proteomic studies to determine the myristoylation state of any protein) [Boisson 2003]
Reaction and mechanism in Cryptococcus neoformans / Histoplasma capsulatum: tetradecanoyl-CoA + an N-terminal-glycyl-[protein] = CoA + an N-terminal-N-tetradecanoylglycyl-[protein] (myristoylation by NMT proceeds via an ordered bi-bi reaction mechanism in which binding of myristoyl-CoA generates a second binding pocket for the docking of the substrate protein. The myristate group from myristoyl-CoA is then transferred to the N-terminal glycine of the bound protein in a nucleophilic addition-elimination reaction. This is followed by stepwise release, first of the free CoA and then the N-myristoylated protein) [Bowyer 2008]
Substrates and products in Cryptococcus neoformans / Histoplasma capsulatum: tetradecanoyl-CoA + GLYASKLA -> CoA + N-tetradecanoyl-GLYASKLA (i.e. myristoyl-CoA) [Bowyer 2008]
Inhibitors (-) in Cryptococcus neoformans / Histoplasma capsulatum: (1R,3S)-N-[2-[(cyclopentylcarbonyl)amino]-1,3-benzothiazol-6-yl]-3-[(naphthalen-2-ylmethyl)amino]cyclohexanecarboxamide [Bowyer 2008]; (4S,5aS,12aS)-2-carbamoyl-4-(dimethylamino)-3,10,12,12a-tetrahydroxy-6-methylidene-1,11-dioxo-1,4,4a,5,5a,6,11,12a-octahydrotetracen-5-yl acetate [Bowyer 2008]; 1-hydroxy-2-[(1-methylethyl)amino]ethyl 2,6-dihydroxybenzoate [Bowyer 2008]; 2-(diethylamino)ethyl 2-[(cyclohexylcarbonyl)amino]-1,3-benzothiazole-6-carboxylate [Bowyer 2008]; 2-([[4-(aminomethyl)cyclohexyl]carbonyl]amino)-N,N-dimethyl-1,3-benzothiazole-6-carboxamide [Bowyer 2008]; 2-[([(1R,3S)-3-[(1-benzofuran-6-ylmethyl)amino]cyclohexyl]carbonyl)amino]-N,N-dimethyl-1,3-benzothiazole-6-carboxamide [Bowyer 2008]; 2-[([(1R,3S)-3-[(1H-indol-6-ylmethyl)amino]cyclohexyl]acetyl)amino]-N,N-dimethyl-1,3-benzothiazole-6-carboxamide [Bowyer 2008]; 3,3'-[(3-carboxy-4-oxocyclohexa-2,5-dien-1-ylidene)methanediyl]bis(6-hydroxybenzoic acid) [Bowyer 2008]; 3-([3-methyl-2-[(2,3,4-trifluorophenoxy)methyl]-1-benzofuran-4-yl]oxy)-N-(pyridin-3-ylmethyl)propan-1-amine [Bowyer 2008]; 4-(4,5-dihydroxy-9-methyl-3-oxo-1,3,3a,4,9,9a-hexahydronaphtho[2,3-c]furan-1-yl)-2,5,6-trihydroxycyclohexa-2,4-diene-1-carboxamide [Bowyer 2008]; cis-4-[(naphthalen-2-ylmethyl)amino]-N-(6-pyridin-2-yl-1,3-benzothiazol-2-yl)cyclohexanecarboxamide [Bowyer 2008]; cis-N-(6-fluoro-1,3-benzothiazol-2-yl)-4-[(naphthalen-2-ylmethyl)amino]cyclohexanecarboxamide [Bowyer 2008]; cis-N-1,3-benzothiazol-2-yl-4-[(naphthalen-2-ylmethyl)amino]cyclohexanecarboxamide [Bowyer 2008]; ethyl 3-methyl-4-[3-[(pyridin-3-ylmethyl)amino]propoxy]-1-benzofuran-2-carboxylate [Bowyer 2008]; inhibitor design and development, overview [Bowyer 2008]; N-([4-[5-(2-methyl-1H-imidazol-1-yl)pentyl]phenyl]acetyl)-L-seryl-N-(2-cyclohexylethyl)-L-lysinamide [Bowyer 2008]; N-[(1R)-1-[3-(3-aminopropyl)-4-(2-cyclohexylethoxy)benzyl]-2-hydroxyethyl]-2-[4-[4-(2-methyl-1H-imidazol-1-yl)butyl]phenyl]acetamide [Bowyer 2008]; S-(2-oxo)pentadecyl-CoA [Bowyer 2008]
Application in Cryptococcus neoformans / Histoplasma capsulatum: drug development (the enzyme is a drug target) [Bowyer 2008]
Substrates and products in Trypanosoma cruzi: myristoyl-CoA + CAP5.5 peptide -> N-myristoylglycyl-CAP5.5 peptide + CoA [Roberts 2014]
Inhibitors (-) in Trypanosoma cruzi: 2,6-dichloro-4-[2-(piperazin-1-yl)pyridin-4-yl]-N-(1,3,5-trimethyl-1H-pyrazol-4-yl)benzenesulfonamide (inhibits growth of Trypanosoma cruzi epimastigotes with EC50 of 6.9 microM, but is about 1000fold less potent than in Trypanosma brucei) [Roberts 2014]
Ki in Trypanosoma cruzi: 0.0000228 mM for 2,6-dichloro-4-[2-(piperazin-1-yl)pyridin-4-yl]-N-(1,3,5-trimethyl-1H-pyrazol-4-yl)benzenesulfonamide (pH 7.4, 30°C) [Roberts 2014]
KM in Trypanosoma cruzi: 0.0062 mM for myristoyl-CoA (pH 7.4, 30°C) [Roberts 2014]; 0.012 mM for CAP5.5 peptide (source Trypanosoma cruzi, pH 7.4, 30°C) [Roberts 2014]; 0.25 mM for CAP5.5 peptide (source Trypanosoma brucei, pH 7.4, 30°C) [Roberts 2014]
kcat in Trypanosoma cruzi: 0.15 s-1 for CAP5.5 peptide (source Trypanosoma cruzi, pH 7.4, 30°C) [Roberts 2014]; 0.34 s-1 for myristoyl-CoA (pH 7.4, 30°C) [Roberts 2014]; 2.11 s-1 for CAP5.5 peptide (source Trypanosoma brucei, pH 7.4, 30°C) [Roberts 2014]
kcat/KM in Trypanosoma cruzi: 8.44 mM-1 s-1 for CAP5.5 peptide (source Trypanosoma brucei, pH 7.4, 30°C) [Roberts 2014]; 12.4 mM-1 s-1 for CAP5.5 peptide (source Trypanosoma cruzi, pH 7.4, 30°C) [Roberts 2014]; 54.8 mM-1 s-1 for myristoyl-CoA (pH 7.4, 30°C) [Roberts 2014]
Function in Trypanosoma cruzi: physiological function (expression of NMT gene is essential for survival of Trypanosoma cruzi epimastigotes) [Roberts 2014]
Subunits in Trypanosoma cruzi: monomer (1 * 53700, calculated, 1 * 53700, mass spectrometry) [Roberts 2014]
Molecular weight in Trypanosoma cruzi: 47400 Da (gel filtration) [Roberts 2014]; 53700 Da (1 * 53700, calculated, 1 * 53700, mass spectrometry) [Roberts 2014]
Cloning in Trypanosoma cruzi: expression in Escherichia coli [Roberts 2014]
Substrates and products in Aspergillus fumigatus: myristoleoyl-CoA + CAP5.5 -> N-myristoleoyl-CAP5.5 + CoA (acceptor is biotin-tagged cytoskeleton-associated protein 5.5) [Fang 2015]
Inhibitors (-) in Aspergillus fumigatus: 2,6-dichloro-4-[2-(4-methylpiperazin-1-yl)pyridin-4-yl]-N-(1,5-dimethyl-3-isobutyl-1H-pyrazol-4-yl)benzenesulfonamide (inhibits the enzyme and is fungicidal under partially repressive nmt conditions) [Fang 2015]; 2,6-dichloro-4-[2-(piperazin-1-yl)pyridin-4-yl]-N-(1,3,5-trimethyl-1H-pyrazol-4-yl)benzenesulfonamide [Fang 2015]; 3-[[3-methyl-2-[[2,3,4-tris(fluoranyl)phenoxy]methyl]-1-benzofuran-4-yl]oxy]-N-(pyridin-3-ylmethyl)propan-1-amine (i.e. Ro-09-4879) [Shimada 2015]
IC50 in Aspergillus fumigatus: 0.000012 mM for 2,6-dichloro-4-[2-(4-methylpiperazin-1-yl)pyridin-4-yl]-N-(1,5-dimethyl-3-isobutyl-1H-pyrazol-4-yl)benzenesulfonamide (pH not specified in the publication, temperature not specified in the publication) [Fang 2015]; 0.000023 mM for 2,6-dichloro-4-[2-(piperazin-1-yl)pyridin-4-yl]-N-(1,3,5-trimethyl-1H-pyrazol-4-yl)benzenesulfonamide (pH not specified in the publication, temperature not specified in the publication) [Fang 2015]
KM in Aspergillus fumigatus: 0.0008 mM for myristoleoyl-CoA (pH not specified in the publication, temperature not specified in the publication) [Fang 2015]; 0.022 mM for CAP5.5 (pH not specified in the publication, temperature not specified in the publication) [Fang 2015]
Function in Aspergillus fumigatus: physiological function (expression of the Nmt gene is essential for viability. Partial repression of the gene reveals downstream effects of N-myristoylation on cell wall morphology) [Fang 2015]
Crystal structure in Aspergillus fumigatus: in complex with inhibitors 2,6-dichloro-4-[2-(4-methylpiperazin-1-yl)pyridin-4-yl]-N-(1,5-dimethyl-3-isobutyl-1H-pyrazol-4-yl)benzenesulfonamide and 2,6-dichloro-4-[2-(4-methylpiperazin-1-yl)pyridin-4-yl]-N-(1,3,5-trimethyl-1H-pyrazol-4-yl)benzenesulfonamide binding in the peptide substrate pocket [Fang 2015]; ternary complex of NMT with S-(2-oxo)pentadecyl-CoA, a myristoyl-CoA analogue cofactor, and synthetic inhibitor Ro-09-4879, 3-[[3-methyl-2-[[2,3,4-tris(fluoranyl)phenoxy]methyl]-1-benzofuran-4-yl]oxy]-N-(pyridin-3-ylmethyl)propan-1-amine, to a resolution of 2.1 A [Shimada 2015]
Cloning in Aspergillus fumigatus: expression in Escherichia coli [Fang 2015]
Substrates and products in Triticum aestivum: myristoyl-CoA + glycylpeptide -> N-myristoylglycylpeptide + CoA (substrate specificity) [Towler 1988a]; 11-(ethylthio)-undecanoyl-CoA + glycylpeptide -> 11-(ethylthio)-undecanoyl-glycylpeptide + CoA [Heuckeroth 1988a]; myristoyl-CoA + Gly-Asn-Ala-Ala-Ser-Ala-Arg-Arg -> N-myristoyl-Gly-Asn-Ala-Ala-Ser-Ala-Arg-Arg + CoA [Heuckeroth 1988a]; myristoyl-CoA + glycylpeptide -> N-myristoylglycylpeptide + CoA (altered fatty acid chain length) [Heuckeroth 1988a]
KM in Triticum aestivum: overview: Km values for glycylpeptides with varying amino acids sequence, influence of amino acid residue type and substitutions on affinity [Towler 1988a, Heuckeroth 1988a]; 0.0002 mM for Gly-Asn-Ala-Ala-Ser-Ala-Arg-Arg [Heuckeroth 1988a]; 0.0003 mM for myristoyl-CoA [Heuckeroth 1988a]; 0.0007 mM for 11-(ethylthio)-undecanoyl-CoA [Heuckeroth 1988a]
Specific activity in Triticum aestivum: 0.00032 µmol/min/mg (partially purified enzyme) [Heuckeroth 1988a]
Source tissue in Triticum aestivum: germ [Towler 1988a, Heuckeroth 1988a]
Purification in Triticum aestivum: partial [Heuckeroth 1988a]
Substrates and products in Saccharomyces cerevisiae BJ405: myristoyl-CoA + Gly-Asn-Ala-Ala-Ser-Tyr-Arg-Arg -> N-myristoyl-Gly-Asn-Ala-Ala-Ser-Tyr-Arg-Arg + CoA [Heuckeroth 1988b]; myristoyl-CoA + glycylpeptide -> N-myristoylglycylpeptide + CoA (substrate specificity) [Heuckeroth 1988b]; myristoyl-CoA + glycylpeptide -> N-myristoylglycylpeptide + CoA (altered fatty acid chain length) [Heuckeroth 1988b]; myristoyl-CoA + glycylpeptide -> N-myristoylglycylpeptide + CoA (myristoyl-CoA can be replaced by oxygen or sulfur mono-substituted analogs) [Heuckeroth 1988b]; myristoyl-CoA + glycylpeptide -> N-myristoylglycylpeptide + CoA (myristoyl-CoA can be replaced by unsaturated fatty acids) [Heuckeroth 1988b]
Natural substrates and products in Leishmania donovani LV9: tetradecanoyl-CoA + glycylpeptide -> CoA + N-tetradecanoylglycylpeptide (NMT catalyses the attachment of the 14C saturated fatty acid, myristate, to the N-terminal glycine residue of a subset of eukaryotic proteins that function in multiple cellular processes, including vesicular protein trafficking and signal transduction) [Brannigan 2009]
Substrates and products in Leishmania donovani LV9: the fatty acyl-CoA is largely buried in the N-terminal lobe, its binding leading to the loosening of a flap, which in unliganded NMT structures, occludes the protein substrate binding site in the carboxy-terminal lobe, substrate binding structure, overview [Brannigan 2009]; tetradecanoyl-CoA + GAAPSKIV-NH2 -> CoA + N-tetradecanoyl-GAAPSKIV-NH2 (NMT catalyses the attachment of the 14C saturated fatty acid, myristate, to the N-terminal glycine residue of a protein. The fatty acyl-CoA is largely buried in the N-terminal lobe, its binding leading to the loosening of a flap, which in unliganded NMT structures, occludes the protein substrate binding site in the C-terminal lobe, substrate binding structure, overview) [Brannigan 2009]; tetradecanoyl-CoA + GLTISKLFRR -> CoA + N-tetradecanoyl-GLTISKLFRR (NMT catalyses the attachment of the 14C saturated fatty acid, myristate, to the N-terminal glycine residue of a protein. The fatty acyl-CoA is largely buried in the N-terminal lobe, its binding leading to the loosening of a flap, which in unliganded NMT structures, occludes the protein substrate binding site in the C-terminal lobe, substrate binding structure, overview) [Brannigan 2009]; tetradecanoyl-CoA + GLYVSRLFNRLFQKK(biotin) -> CoA + N-tetradecanoyl-GLYVSRLFNRLFQKK(biotin) (NMT catalyses the attachment of the 14C saturated fatty acid, myristate, to the N-terminal glycine residue of a protein. The fatty acyl-CoA is largely buried in the N-terminal lobe, its binding leading to the loosening of a flap, which in unliganded NMT structures, occludes the protein substrate binding site in the C-terminal lobe, substrate binding structure, overview) [Brannigan 2009]
Localisation in Oryctolagus cuniculus: membrane [Selvakumar 2005]
Source tissue in Oryctolagus cuniculus: colonic mucosa [Selvakumar 2005, Selvakumar 2007b]
Substrates and products in Aspergillus fumigatus ATCC MYA-4609: myristoleoyl-CoA + CAP5.5 -> N-myristoleoyl-CAP5.5 + CoA (acceptor is biotin-tagged cytoskeleton-associated protein 5.5) [Fang 2015]
Inhibitors (-) in Leishmania braziliensis: N-methyl-5-[5-[(2S)-1-(1-methylpiperidin-4-yl)pyrrolidin-2-yl]-1,2,4-oxadiazol-3-yl]pyridin-2-amine (inhibitor identified by virtual screening. Compound shows hydrophobic interactions with Phe82, Tyr209, Val370, and Leu391 and hydrogen bonds with Asn159, Tyr318, and Val370. Binding of the compound may stabilize the enzyme) [de Carvalho Gallo 2018]

Enzyme: EC 2.3.1.97: glycylpeptide N-tetradecanoyltransferase.
Protein in Arabidopsis thaliana: NMT1 (Q9LTR9) (gene nmt1, 2 gene copies on different chromosomes) [Qi 2000]; NMT1 (Q9LTR9) [Boisson 2003]
Names used in Arabidopsis thaliana: NMT [Qi 2000]; myristoyl-CoA:protein N-myristoyltransferase [Boisson 2003]
Protein in Cryptococcus neoformans / Histoplasma capsulatum: studied in [Bowyer 2008]
Names used in Cryptococcus neoformans / Histoplasma capsulatum: myristoyl-CoA:protein N-myristoyltransferase [Bowyer 2008]; N-myristoyltransferase [Bowyer 2008]; NMT [Bowyer 2008]
Protein in Trypanosoma cruzi: studied in [Roberts 2014]
Protein in Aspergillus fumigatus: nmt1 (Q9UVX3) [Fang 2015, Shimada 2015]
Names used in Aspergillus fumigatus: NMT1 [Shimada 2015]
Protein in Triticum aestivum: studied in [Towler 1988a, Heuckeroth 1988a]
Names used in Triticum aestivum: NMT [Towler 1988a, Heuckeroth 1988a]
Protein in Saccharomyces cerevisiae BJ405: studied in [Heuckeroth 1988b]
Protein in Leishmania donovani LV9: nmt (D0AB09) [Brannigan 2009]
Protein in Oryctolagus cuniculus: studied in [Selvakumar 2005, Selvakumar 2007b]
Names used in Oryctolagus cuniculus: NMT [Selvakumar 2005]; myristoyltransferase [Selvakumar 2007b]
Protein in Candida sp. (in: Saccharomycetales) / Dictyostelium sp.: studied in [Selvakumar 2005]
Names used in Candida sp. (in: Saccharomycetales) / Dictyostelium sp.: NMT [Selvakumar 2005]
Protein in Aspergillus fumigatus ATCC MYA-4609: nmt1 (Q9UVX3) [Fang 2015, Shimada 2015]
Protein in Leishmania braziliensis: studied in [de Carvalho Gallo 2018]
Protein in no activity in Escherichia coli: studied in [Gordon 1991, Rudnick 1990]
Protein in Plasmodium vivax Salvador I: A5K1A2 [Olaleye 2014, Goncalves 2017]

References:
[Towler 1988a] Towler, D.A.; Gordon, J.I.; Adams, S.P.; Glaser, L. The biology and enzymology of eukaryotic protein acylation (1988), Annu. Rev. Biochem., 57, 69-99.
[Heuckeroth 1988a] Heuckeroth, R.O.; Towler, D.A.; Adams, S.P.; Glaser, L.; Gordon, J.I. 11-(Ethylthio)undecanoic acid. A myristic acid analogue of altered hydrophobicity which is functional for peptide N-myristoylation with wheat germ and yeast acyltransferase (1988), J. Biol. Chem., 263, 2127-2133.
[Gordon 1991] Gordon, J.I.; Duronio, R.J.; Rudnick, D.A.; Adams, S.P.; Gokel, G.W. Protein N-myristoylation (1991), J. Biol. Chem., 266, 8647-8650.
[Rudnick 1990] Rudnick, D.A.; McWherter, C.A.; Adams, S.A.; Ropson, I.J.; Duronio, R.J.; Gordon, J.I. Structural and functional studies of Saccharomyces cerevisiae myristoyl-CoA:protein N-myristoyltransferase produced in Escherichia coli. Evidence for an acyl-enzyme intermediate (1990), J. Biol. Chem., 265, 13370-13378.
[Heuckeroth 1988b] Heuckeroth, R.O.; Glaser, L.; Gordon, J.I. Heteroatom-substituted fatty acid analogs as substrates for N-myristoyltransferase: an approach for studying both the enzymology and function of protein acylation (1988), Proc. Natl. Acad. Sci. USA, 85, 8795-8799.
[Qi 2000] Qi, Q.; Rajala, R.V.S.; Anderson, W.; Jiang, C.; Rozwadowski, K.; Selvaraj, G.; Sharma, R.; Datla, R. Molecular cloning, genomic organization, and biochemical characterization of myristoyl-CoA:protein N-myristoyltransferase from Arabidopsis thaliana (2000), J. Biol. Chem., 275, 9673-9683.
[Boisson 2003] Boisson, B.; Meinnel, T. A continuous assay of myristoyl-CoA:protein N-myristoyltransferase for proteomic analysis (2003), Anal. Biochem., 322, 116-123.
[Selvakumar 2005] Selvakumar, P.; Lakshmikuttyamma, A.; Charavaryamath, C.; Singh, B.; Tuchek, J.; Sharma, R.K. Expression of myristoyltransferase and its interacting proteins in epilepsy (2005), Biochem. Biophys. Res. Commun., 335, 1132-1139.
[Selvakumar 2007b] Selvakumar, P.; Lakshmikuttyamma, A.; Shrivastav, A.; Das, S.B.; Dimmock, J.R.; Sharma, R.K. Potential role of N-myristoyltransferase in cancer (2007), Prog. Lipid Res., 46, 1-36.
[Bowyer 2008] Bowyer, P.; Tate, E.; Leatherbarrow, R.; Holder, A.; Smith, D.; Brown, K. N-myristoyltransferase: A prospective drug target for protozoan parasites (2008), ChemMedChem, 3, 402-408.
[Brannigan 2009] Brannigan, J.A.; Smith, B.A.; Yu, Z.; Brzozowski, A.M.; Hodgkinson, M.R.; Maroof, A.; Price, H.P.; Meier, F.; Leatherbarrow, R.J.; Tate, E.W.; Smith, D.F.; Wilkinson, A.J. N-Myristoyltransferase from Leishmania donovani: Structural and functional characterisation of a potential drug target for visceral leishmaniasis (2009), J. Mol. Biol., 396, 985-999.
[Fang 2015] Fang, W.; Robinson, D.A.; Raimi, O.G.; Blair, D.E.; Harrison, J.R.; Lockhart, D.E.; Torrie, L.S.; Ruda, G.F.; Wyatt, P.G.; Gilbert, I.H.; van Aalten, D.M. N-myristoyltransferase is a cell wall target in Aspergillus fumigatus (2015), ACS Chem. Biol., 10, 1425-1434.
[Shimada 2015] Shimada, T.; Suzuki, M.; Katakura, S. Structure of N-myristoyltransferase from Aspergillus fumigatus (2015), Acta Crystallogr. Sect. D, 71, 754-761.
[Roberts 2014] Roberts, A.J.; Torrie, L.S.; Wyllie, S.; Fairlamb, A.H. Biochemical and genetic characterization of Trypanosoma cruzi N-myristoyltransferase (2014), Biochem. J., 459, 323-332.
[Olaleye 2014] Olaleye, T.O.; Brannigan, J.A.; Roberts, S.M.; Leatherbarrow, R.J.; Wilkinson, A.J.; Tate, E.W. Peptidomimetic inhibitors of N-myristoyltransferase from human malaria and leishmaniasis parasites (2014), Org. Biomol. Chem., 12, 8132-8137.
[de Carvalho Gallo 2018] de Carvalho Gallo, J.; de Mattos Oliveira, L.; Araujo, J.; Santana, I.; dos Santos Junior, M. Virtual screening to identify Leishmania braziliensis N-myristoyltransferase inhibitors pharmacophore models, docking, and molecular dynamics (2018), J. Mol. Model., 24, 260 .
[Goncalves 2017] Goncalves, V.; Brannigan, J.; Laporte, A.; Bell, A.; Roberts, S.; Wilkinson, A.; Leatherbarrow, R.; Tate, E. Structure-guided optimization of quinoline inhibitors of Plasmodium N-myristoyltransferase (2017), MedChemComm, 8, 191-197 .